plip (Phospholipid-inositol phosphatase, Q86IG3), Dictyostelium discoideum

Lipid metabolism enzyme curated in SwissLipids (SLP:000000845). Curated reactions: 2.

- H2O + 1,2-dioctanoyl-sn-glycero-3-phospho-1D-myo-inositol-5-phosphate => phosphate + 1,2-dioctanoyl-sn-glycero-3-phospho-1D-myo-inositol [RHEA:42309]
- 1-O-alkyl-2-acyl-sn-glycero-3-phospho-(1D-myo-inositol-5-phosphate) + H2O => 1-O-alkyl-2-acyl-sn-glycero-3-phospho-1D-myo-inositol + phosphate [RHEA:67745]